A lipid-related gene of Rattus norvegicus (LIPID MAPS Proteome Database).

GO process: lipid particle organization (IEA); positive regulation of sequestering of triglyceride (IEA)
GO component: integral component of endoplasmic reticulum membrane (IEA)

This is Fitm1, fat storage-inducing transmembrane protein 1 (Rattus norvegicus).